# TPP regulon

Organism: Nitrosomonas europaea ATCC 19718
Source: RegPrecise 3
Regulator type: RNA regulatory element
Size: 1 genes in 1 operons
Method: comparative genomics reconstruction; positions are relative to the first gene's start codon

Regulated operons:
- thiC. Element: GCTGTGGCTAGGGGT... at -138 (score 51.7). Genes: thiC (NE0038): Thiamin biosynthesis protein ThiC.

Biological process: Thiamine biosynthesis
Effector: Thiamine pyrophosphate
Regulator family: RF00059
Regulog: TPP - Various betaproteobacteria
